Relations of Homo sapiens TCTE1 in Comparative Toxicogenomics Database, through Pathway Commons

TCTE1 is affected by acrylamide [PMID 32763439]; aristolochic acid A [PMID 33212167]; benzo[a]pyrene [PMID 27901495]; ethylparaben [PMID 37690743].